Saikosaponin A inhibits influenza A virus replication and lung immunopathology
Saikosaponin A inhibits influenza A virus replication and lung immunopathology. Jianxin Chen, et al. Oncotarget. 2015 Dec 15;6(40):42541-42556. PMC4767451, F7

IAV infection triggers host cell activation of the NFκB signaling pathway following endosomal (TLR) and cytosolic (MAVS) IAV sensing. SSa directly inhibits IκB degradation and p65 nuclear translocation in vitro, decreases caspase 3-dependent IAV vRNP export in vitro and in vivo and attenuates NF-κB dependent pro-inflammatory cytokine production and lung neutrophil and monocyte recruitment in vivo.
